Veledimex (USAN/INN)
KEGG drug D10678

[Properties]
- Formula: C27H38N2O3
- Exact mass: 438.2882
- Mol weight: 438.60

[Efficacy]
- Antineoplastic, Immunostimulant

[Cross-references]
- CAS: 1093130-72-3
- PubChem: 254741639
